groSL
Escherichia coli K-12 MG1655, RegulonDB 14.5

Location: 4370688-4372671, forward strand
Promoter sequences: the transcription start is the capital letter

Genes in order:
1. groS (b4142): cochaperonin GroES
2. groL (b4143): chaperonin GroEL

Transcription units:
- groL, from promoter groLp1, start -242 from groL, sequence caagcgtaaagaagttgaaactaaatctgctggcggcatcgttctgaccggctctgcagcGgctaaatccacccgcggcga. Weak evidence, PMID 31964733.
- groL, from promoter groLp2, start -152 from groL, sequence tgtcggcaatggccgtatccttgaaaatggcgaagtgaagccgctggatgtgaaagttggCgacatcgttattttcaacga. Weak evidence, PMID 31964733.
- groL, from promoter groLp3, start -49 from groL, sequence aagatcgacaatgaagaagtgttgatcatgtccgaaagcgacattctggcaattgttgaaGcgtaatccgcgcacgacact. Weak evidence, PMID 31964733.
- groS, groL, from promoter groSp2 (sigma32), start -72 from groS, sequence cagaattttttttctttttcccccttgaaggggcgaagcctcatccccatttctctggtcAccagccgggaaaccacgtaa. Weak evidence, PMID 13129951, 2563997, 6155374, 8674965, 16952953, 32385082.
- groS, groL, from promoter groSp (sigma70), start -72 from groS, sequence cagaattttttttctttttcccccttgaaggggcgaagcctcatccccatttctctggtcAccagccgggaaaccacgtaa. Weak evidence, PMID 13129951, 2563997, 6155374, 8674965, 16952953, 32385082.
